# MK-8353
Type: synthetic organic

Targets:
- mitogen-activated protein kinase 1 [MAPK1] (inhibitor, inhibition, selective; pIC50 8.1; human; PMID 29467321)
- mitogen-activated protein kinase 3 [MAPK3] (inhibitor, inhibition, selective; pIC50 7.6; human; PMID 29467321)